Vitamin A
Mammalia, Comparative Toxicogenomics Database, MeSH D014801

Effects on cell and tissue processes:
- Vitamin A affects spermatogenesis, in Seminiferous Tubules (PMID 20364093)
